MIBiG BGC0002910: Methylmycofactocinone-8, Mycofactocinone-8

Organism: Mycolicibacterium smegmatis MC2 155 (NCBI taxon 246196)
Biosynthetic class: ribosomal, RiPP (RiPP type Mycofactocin; peptidases mftE; precursor peptide mftA, core VY)
Locus: CP000480.1, positions 1522270-1528019. Evidence linking the locus to the compound: Knock-out studies [doi:10.1039/D0SC01172J]
Locus: CP000480.1, positions 6300742-6301623. Evidence linking the locus to the compound: Knock-out studies [doi:10.1021/acschembio.2c00659]
Annotation: completeness complete, quality high, entry retired (validation failed).

Compounds
- Methylmycofactocinone-8: also called MMFT-8; C62H97NO43, 1543.5434 Da; SMILES O[C@H]1[C@@H]([C@H](O[C@H]([C@@H]1O[C@@H](O[C@H]([C@@H]2O[C@@H](O[C@H]([C@@H]3O[C@@H](O[C@H]([C@@H]4O[C@@H](O[C@H]([C@@H]5O[C@@H](O[C@H]([C@@H]6O[C@@H](O[C@H]([C@@H]7O[C@@H](O[C@H]([C@@H]8O[H])CO)[C@H]([C@@H]8O)O[H])CO)[C@H]([C@@H]7O)O)CO)[C@H]([C@@H]6O)O[H])CO)[C@H]([C@@H]5O)O)CO)[C@H]([C@@H]4O)O[H])CO)[C@H]([C@@H]3O)O)CO)[C@H]([C@@H]2O)OC)CO)Oc9ccc(CC%10NC(C(O)C%10(C)C)=O)cc9)O; structure evidence: MS/MS [doi:10.1039/d0sc01172j]; NMR [doi:10.1039/d0sc01172j]
- Mycofactocinone-8: also called MFT-8; C61H95NO43, 1529.5278 Da; SMILES O[C@H]1[C@@H]([C@H](O[C@H]([C@@H]1O[C@@H](O[C@H]([C@@H]2O[C@@H](O[C@H]([C@@H]3O[C@@H](O[C@H]([C@@H]4O[C@@H](O[C@H]([C@@H]5O[C@@H](O[C@H]([C@@H]6O[C@@H](O[C@H]([C@@H]7O[C@@H](O[C@H]([C@@H]8O[H])CO)[C@H]([C@@H]8O)O[H])CO)[C@H]([C@@H]7O)O)CO)[C@H]([C@@H]6O)O[H])CO)[C@H]([C@@H]5O)O)CO)[C@H]([C@@H]4O)O[H])CO)[C@H]([C@@H]3O)O)CO)[C@H]([C@@H]2O)O[H])CO)Oc9ccc(CC%10NC(C(O)C%10(C)C)=O)cc9)O; structure evidence: MS/MS [doi:10.1021/acschembio.2c00659]

Annotated genes
- mftB (MSMEG_1422): Mycofactocin peptide chaperone MftB
- mftC (MSMEG_1423): Mycofactocin maturase MftC
- mftD (MSMEG_1424): Pre-mycofactocin synthase MftD
- mftE (MSMEG_1425): Mycofactocin precursor peptide peptidase MftE
- mftF (MSMEG_1426): Pre-mycofactocin glycosyltransferase MftF
- mftR (MSMEG_1420): Mycofactocin transcriptional regulator MftR
- mftE: protease
- mftA: precursor

Enzyme order: Mycofactocinone-8 => mftA>mftB+mftC,mftE,mftD,mftF (O[C@H]1[C@@H]([C@H](O[C@H]([C@@H]1O[C@@H](O[C@H]([C@@H]2O[C@@H](O[C@H]([C@@H]3O[C@@H](O[C@H]([C@@H]4O[C@@H](O[C@H]([C@@H]5O[C@@H](O[C@H]([C@@H]6O[C@@H](O[C@H]([C@@H]7O[C@@H](O[C@H]([C@@H]8O[H])CO)[C@H]([C@@H]8O)O[H])CO)[C@H]([C@@H]7O)O)CO)[C@H]([C@@H]6O)O[H])CO)[C@H]([C@@H]5O)O)CO)[C@H]([C@@H]4O)O[H])CO)[C@H]([C@@H]3O)O)CO)[C@H]([C@@H]2O)O[H])CO)Oc9ccc(CC%10NC(C(O)C%10(C)C)=O)cc9)O) [doi:10.1039/d0sc01172j]
Enzyme order: Methylmycofactocinone-8 => mftA>mftB+mftC,mftE,mftD,mftF,mftM (O[C@H]1[C@@H]([C@H](O[C@H]([C@@H]1O[C@@H](O[C@H]([C@@H]2O[C@@H](O[C@H]([C@@H]3O[C@@H](O[C@H]([C@@H]4O[C@@H](O[C@H]([C@@H]5O[C@@H](O[C@H]([C@@H]6O[C@@H](O[C@H]([C@@H]7O[C@@H](O[C@H]([C@@H]8O[H])CO)[C@H]([C@@H]8O)O[H])CO)[C@H]([C@@H]7O)O)CO)[C@H]([C@@H]6O)O[H])CO)[C@H]([C@@H]5O)O)CO)[C@H]([C@@H]4O)O[H])CO)[C@H]([C@@H]3O)O)CO)[C@H]([C@@H]2O)OC)CO)Oc9ccc(CC%10NC(C(O)C%10(C)C)=O)cc9)O) [doi:10.1021/acschembio.2c00659]

References: doi:10.1039/D0SC01172J, doi:10.1021/acschembio.2c00659, doi:10.1039/d0sc01172j